Mir467a-9 (MGI:MGI:4834294)
Organism: Mus musculus
Type: Gene Ontology causal activity model

Annotated activities:
- Mir467a-9 acts causally upstream of or within cellular response to leukemia inhibitory factor [expression pattern: PMID 20439489]
- Mir467a-9 acts causally upstream of or within sensory perception of sound [expression pattern: PMID 23646144]
- Mir467a-9 acts causally upstream of or within long-term synaptic potentiation [expression pattern: PMID 25858512]
- Mir467a-9 acts causally upstream of or within positive regulation of cell growth [genetic interaction: PMID 21911408]
Other statements:
- Mir467a-9 (part of RISC complex) [direct assay: PMID 23185045]